PMID:27434733_LN_enabled by Kpna1 Mmus
Organism: Mus musculus
Type: Gene Ontology causal activity model

Activities in causal order:
1. activity of Kpna1 [PMID 27434733]
   is causally upstream of or within skeletal muscle satellite cell proliferation [PMID 27434733]
2. activity of Kpna1 [PMID 27434733]
   is causally upstream of or within satellite cell activation involved in skeletal muscle regeneration [PMID 27434733]
3. activity of Kpna1 [PMID 27434733]
   is causally upstream of or within skeletal muscle tissue regeneration [PMID 27434733]
4. activity of Kpna1 [PMID 27434733]
   is causally upstream of or within step 5 (NLS-bearing protein import into nucleus) [PMID 27434733]
5. NLS-bearing protein import into nucleus
   input: Cdkn1b [PMID 27434733]
   occurs in: skeletal muscle satellite cell [PMID 27434733]
6. activity of Kpna1 [PMID 27434733]
   is causally upstream of or within step 7 (regulation of canonical Wnt signaling pathway) [PMID 27434733]
7. regulation of canonical Wnt signaling pathway
   occurs in: skeletal muscle satellite cell [PMID 27434733]
8. activity of Kpna1 [PMID 27434733]
   is causally upstream of or within step 9 (regulation of apoptotic process) [PMID 27434733]
9. regulation of apoptotic process
   occurs in: skeletal muscle satellite cell [PMID 27434733]
Other statements:
- Cdkn1b (active in nucleus (part of skeletal muscle satellite cell)) [PMID 27434733]
- Cdkn1b (located in cytoplasm (part of skeletal muscle satellite cell)) [PMID 27434733]
- Pax7 (active in nucleus (part of skeletal muscle satellite cell)) [PMID 27434733]

Gene products: Cdkn1b, Kpna1, Pax7